2-(9Z-octadecenoyl)-3-hexadecanoyl-sn-glycerol (cpd40597) in ModelSEED biochemistry

formula C37H70O5, charge 0; SMILES CCCCCCCC/C=C\CCCCCCCC(=O)O[C@H](CO)COC(=O)CCCCCCCCCCCCCCC; InChIKey YEJYLHKQOBOSCP-QEJMHMKOSA-N

Synonyms: (2R)-1-(hexadecanoyloxy)-3-hydroxypropan-2-yl (9Z)-octadec-9-enoate; 2-oleoyl-3-palmitoyl diglyceride; DG (0:0/18:1(n-9)/16:0)

ChEBI 75546

Formed in:
- H2O + 1,2-di-(9Z)-octadecenoyl-3-hexadecanoyl-sn-glycerol => H+ + Oleate + 2-(9Z-octadecenoyl)-3-hexadecanoyl-sn-glycerol (rxn50845)
- H2O + 1,3-dihexadecanoyl-2-(9Z-octadecenoyl)glycerol => H+ + Palmitate + 2-(9Z-octadecenoyl)-3-hexadecanoyl-sn-glycerol (rxn51218)